MNXR179813: R_leucocyanidin_2_oxoglutarate_oxygen_oxidoreductase

Reaction: 28 2-oxoglutarate + 32 (2R,3S,4S)-leucodelphinidin + 28 O2 = 28 Ephdine + 28 CO2 + 43 succinate + 28 H2O
Not balanced or not checked.

The same reaction in each source database:
- ModelSEED rxn31466 (R_leucocyanidin_2_oxoglutarate_oxygen_oxidoreductase; R_R05037_c): 28 O2 + 28 2-Oxoglutarate + 32 Leucodelphinidin = 28 H2O + 28 CO2 + 43 Succinate + 80 H+ + 28 Ephdine
